Receptor: LINGO1
Organism: Homo sapiens
Protein name: Leucine-rich repeat and immunoglobulin-like domain-containing nogo receptor-interacting protein 1

Ligands in cell-cell communication lists:
1. OMG (Oligodendrocyte-myelin glycoprotein): listed by Baccin 2019 (via LIANA), CellTalkDB, Cellinker (via LIANA), ConnectomeDB2025, EMBRACE (via LIANA), HPMR (via LIANA), LIANA consensus, LRdb, NicheNet v1, NicheNet v2, OmniPath ligrecextra, Ramilowski 2015, connectomeDB2020, iTALK; plasma membrane ligand; inferred from the human pair; literature supported; stimulation; PMID 14966521, 15694321
2. RTN4 (Reticulon-4): listed by Baccin 2019 (via LIANA), CellTalkDB, ConnectomeDB2025, EMBRACE (via LIANA), LIANA consensus, LRdb, NicheNet v1, NicheNet v2, OmniPath ligrecextra, Ramilowski 2015, connectomeDB2020, iTALK; plasma membrane ligand; literature supported; stimulation; PMID 15694322, 15694321
3. EFEMP2 (EGF-containing fibulin-like extracellular matrix protein 2): listed by Baccin 2019 (via LIANA), Cellinker (via LIANA), EMBRACE (via LIANA), LRdb, NicheNet v2, OmniPath ligrecextra, Ramilowski 2015, iTALK; literature supported; PMID 16189514, 16713569
4. KRTAP4-12 (Keratin-associated protein 4-12): listed by Cellinker (via LIANA), LRdb, OmniPath ligrecextra, Ramilowski 2015, iTALK; literature supported; PMID 16189514, 16713569
5. APP (Amyloid-beta precursor protein): listed by NicheNet v1; predicted
6. LINGO1 (Leucine-rich repeat and immunoglobulin-like domain-containing nogo receptor-interacting protein 1): listed by ConnectomeDB2025; PMID 22514275
7. MAG (Myelin-associated glycoprotein): listed by NicheNet v1; predicted